ygfK-ssnA
Escherichia coli K-12 MG1655, RegulonDB 14.5

Location: 3016060-3020489, forward strand
Promoter sequences: the transcription start is the capital letter

Genes in order:
1. ygfK (b2878): putative oxidoreductase, Fe-S subunit
2. ssnA (b2879): putative aminohydrolase SsnA

Transcription units:
- ygfK, ssnA, from promoter ygfKp (sigma54), start -68 from ygfK, sequence cctcacatttttttatatttcccgccaaacctggcaagagtggtgcgattgttgctctatCcccctaaaccaccggatttc. Weak evidence.
- ssnA, from promoter ssnAp (sigma70), start -211 from ssnA, sequence gcgctcagttctgtccgtggaacggtaaaccgtacaaagacaaaatcaccgtcttcagccTggcgcaagactttgataaca; ends at a mapped terminator. Strong evidence, PMID 10074077.
